MNXR134405: Acylneuraminyl hydrolase

Reaction: N-acetylneuraminate (MNXM1106046) + a cerebroside (MNXM96917) = a ganglioside GM4 (d18:1(4E)) (MNXM729037) + H2O (WATER)
Not balanced or not checked.
Compounds:
- N-acetylneuraminate (MNXM1106046; chebi:35418), C11H18NO9, charge -1, SMILES CC(=O)N[C@H]1[C@H]([C@H](O)[C@H](O)CO)OC(O)(C(=O)[O-])C[C@@H]1O
- a cerebroside (MNXM96917; metacycM:Cerebrosides), C10H17NO8*2, charge 0, SMILES [*]C(=O)N[C@@H](CO[C@@H]1O[C@H](CO)C(O)[C@H](O)[C@H]1O)[C@@H]([*])O
- a ganglioside GM4 (d18:1(4E)) (MNXM729037; chebi:78482), C36H62N2O16*, charge -1, SMILES [*]C(=O)N[C@@H](CO[C@@H]1O[C@H](CO)[C@H](O)[C@H](O[C@]2(C(=O)[O-])C[C@H](O)[C@@H](NC(C)=O)[C@H]([C@H](O)[C@H](O)CO)O2)[C@H]1O)[C@H](O)/C=C/CCCCCCCCCCCCC
- H2O (WATER; mnx:WATER), H2O, charge 0, SMILES [H]O[H]
EC numbers: 3.2.1.18 (exo-alpha-sialidase)

The same reaction in each source database:
- ModelSEED rxn02821 (Acylneuraminyl hydrolase; R04018): Neu5Ac + Cerebroside = H2O + GM4
